Enzyme: Transferred to 1.14.14.133
EC 1.14.13.156
Class: Oxidoreductases > Acting on paired donors, with incorporation or reduction of molecular oxygen > With NADH or NADPH as one donor, and incorporation of one atom of oxygen into the other donor

Reactions in KEGG:
- 1,8-Cineole + Reduced flavodoxin + Oxygen <=> 6-endo-Hydroxycineole + Oxidized flavodoxin + H2O (R08784)

Comment:
- Transferred entry: 1,8-cineole 2-endo-monooxygenase. Now EC 1.14.14.133, 1,8-cineole 2-endo-monooxygenase

History:
- EC 1.14.13.156 created 2012, deleted 2018
